RHEA:60504: a CDP-1,2-diacyl-sn-glycerol + 1D-myo-inositol 3-phosphate = a 1,2-diacyl-sn-glycero-3-phospho-(1D-myo-inositol-3-phosphate) + CMP + H(+)

Left side:
- a CDP-1,2-diacyl-sn-glycerol [CDP-diacylglycerol(2−)]: CHEBI:58332; formula C14H17N3O15P2R2, charge -2; SMILES [1*]C(=O)OC[C@H](COP(=O)([O-])OP(=O)([O-])OC[C@H]1O[C@@H](n2ccc(N)nc2=O)[C@H](O)[C@@H]1O)OC([2*])=O
- 1D-myo-inositol 3-phosphate [1D-myo-inositol 3-phosphate(2−)]: CHEBI:58401; formula C6H11O9P, charge -2; SMILES O=P([O-])([O-])O[C@@H]1[C@@H](O)[C@H](O)[C@@H](O)[C@H](O)[C@@H]1O
Right side:
- a 1,2-diacyl-sn-glycero-3-phospho-(1D-myo-inositol-3-phosphate) [1-phosphatidyl-1D-myo-inositol 3-phosphate(3−)]: CHEBI:58088; formula C11H15O16P2R2, charge -3; SMILES *C(=O)OC[C@H](COP(=O)([O-])O[C@@H]1[C@H](O)[C@H](OP(=O)([O-])[O-])[C@@H](O)[C@H](O)[C@H]1O)OC(*)=O
- CMP [cytidine 5'-monophosphate(2−)]: CHEBI:60377; formula C9H12N3O8P, charge -2; SMILES Nc1ccn([C@@H]2O[C@H](COP(=O)([O-])[O-])[C@@H](O)[C@H]2O)c(=O)n1
- H(+) [hydron]: CHEBI:15378; formula H, charge 1; SMILES [H+]
Reaction SMILES (left to right): [1*]C(=O)OC[C@H](COP(=O)([O-])OP(=O)([O-])OC[C@H]1O[C@@H](N2C=CC(N)=NC2=O)[C@H](O)[C@@H]1O)OC([2*])=O.O=P([O-])([O-])O[C@@H]1[C@@H](O)[C@H](O)[C@@H](O)[C@H](O)[C@@H]1O>>*C(=O)OC[C@]([H])(COP(=O)([O-])O[C@@H]1[C@H](O)[C@H](OP(=O)([O-])[O-])[C@@H](O)[C@H](O)[C@H]1O)OC(*)=O.NC1=NC(=O)N([C@@H]2O[C@H](COP(=O)([O-])[O-])[C@@H](O)[C@H]2O)C=C1.[H+]
Status: approved, chemically balanced.
Cross-references: MetaCyc RXN-11639
General form of 2 reaction(s):
- 1,2-di-(9Z-octadecenoyl)-sn-glycero-3-cytidine-5'-diphosphate + 1D-myo-inositol 3-phosphate = 1,2-di-(9Z-octadecenoyl)-sn-glycero-3-phospho-(1D-myo-inositol-3-phosphate) + CMP + H(+) (RHEA:61216)
- 1,2-dihexadecanoyl-sn-glycero-3-CDP + 1D-myo-inositol 3-phosphate = 1,2-dihexadecanoyl-sn-glycero-3-phospho-(1D-myo-inositol-3-phosphate) + CMP + H(+) (RHEA:61220)

Enzymes curated in Swiss-Prot (10 proteins, 10 organisms):
- Corynebacterium glutamicum (strain ATCC 13032 / DSM 20300 / JCM 1318 / BCRC 11384 / CCUG 27702 / LMG 3730 / NBRC 12168 / NCIMB 10025 / NRRL B-2784 / 534): Cgl1669, Phosphatidylinositol phosphate synthase (Q8NPZ2; experimental; PMID:24269814)
- Cutibacterium acnes (strain DSM 16379 / KPA171202) (Propionibacterium acnes): PPA1078, Phosphatidylinositol phosphate synthase (Q6A8U1; experimental; PMID:24269814)
- Mycobacterium bovis (strain BCG / Pasteur 1173P2): pgsA1, Phosphatidylinositol phosphate synthase (A0A0H3MFZ3; experimental; PMID:20798167, PMID:23225597)
- Mycobacterium marinum (strain ATCC BAA-535 / M): pgsA1, Phosphatidylinositol phosphate synthase (B2HM76; experimental; PMID:20798167)
- Mycobacterium tuberculosis (strain ATCC 25618 / H37Rv): pgsA1, Phosphatidylinositol phosphate synthase (P9WPG7; experimental; PMID:26510127, PMID:31098408)
- Mycobacteroides abscessus (strain ATCC 19977 / DSM 44196 / CCUG 20993 / CIP 104536 / JCM 13569 / NCTC 13031 / TMC 1543 / L948) (Mycobacterium abscessus): MAB_2896c, Phosphatidylinositol phosphate synthase (B1MCK4; experimental; PMID:20798167)
- Mycolicibacterium smegmatis (strain ATCC 700084 / mc(2)155) (Mycobacterium smegmatis): pgsA, Phosphatidylinositol phosphate synthase (Q9F7Y9; experimental; PMID:20798167)
- Streptomyces avermitilis (strain ATCC 31267 / DSM 46492 / JCM 5070 / NBRC 14893 / NCIMB 12804 / NRRL 8165 / MA-4680): pgsA2, Phosphatidylinositol phosphate synthase (Q827U4; experimental; PMID:24269814)
- Bacteroides thetaiotaomicron (strain ATCC 29148 / DSM 2079 / JCM 5827 / CCUG 10774 / NCTC 10582 / VPI-5482 / E50): BT_1523, Phosphatidylinositol phosphate synthase (Q8A7K1; by similarity)
- Mycobacterium tuberculosis (strain CDC 1551 / Oshkosh): pgsA1, Phosphatidylinositol phosphate synthase (P9WPG6; by similarity)

Literature: PMID:20798167, PMID:31098408
